arsenic detoxification (yeast)

Organism: Saccharomyces cerevisiae S288C
Source: YeastCyc 27.5

Identifier: PWY-4621
Pathway class: Arsenic Compound Detoxification

Reaction steps:
1. arsenate [out] + Na+ [out] => arsenate [in] + Na+ [in] (RXN-22325)
   enzyme: arsenate:sodium symporter, encoded by PHO87 (YCR037C); evidence: experimental, PMID 8598055
2. arsenate + glutathione + a reduced glutaredoxin + 2 H+ => arsenous acid + a [glutaredoxin]-glutathione disulfide + H2O (EC 1.20.4.1; RXN-982)
   enzyme: cytoplasmic arsenate reductase, encoded by ARR2 (YPR200C); inhibited by arsenite; evidence: experimental, PMID 10801893, 9812373
3. arsenous acid [out] => arsenous acid [in] (TRANS-RXN0-551)
   enzyme: glycerol uptake/efflux facilitator protein FPS1, gene not recorded; evidence: experimental, PMID 11442837
   enzyme: low-affinity glucose/mannose transporter HXT1, encoded by HXT1 (YHR094C); evidence: experimental, PMID 27105594
4. arsenous acid + 3 glutathione => arsenic triglutathione + 3 H2O (RXN-21019; spontaneous)
   follows step 2
5. arsenic triglutathione + an [arsenite methyltransferase] => an arsenite-[arsenite methyltransferase] + 3 glutathione (RXN-22332)
   no enzyme is linked to this step in the database
6. S-adenosyl-L-methionine + an arsenite-[arsenite methyltransferase] + a reduced thioredoxin => S-adenosyl-L-homocysteine + a methylarsenite-[arsenite methyltransferase] + an oxidized thioredoxin + H+ (RXN-22333)
   no enzyme is linked to this step in the database
7. S-adenosyl-L-methionine + a methylarsenite-[arsenite methyltransferase] + a reduced thioredoxin => S-adenosyl-L-homocysteine + a dimethylarsenite-[arsenite methyltransferase] + an oxidized thioredoxin + H+ (RXN-22334)
   no enzyme is linked to this step in the database
8. a dimethylarsenite-[arsenite methyltransferase] + H2O => dimethylarsinous acid + an [arsenite methyltransferase] (RXN-22335)
   no enzyme is linked to this step in the database
9. a methylarsenite-[arsenite methyltransferase] + 2 H2O => methylarsonous acid + an [arsenite methyltransferase] (RXN-22329)
   no enzyme is linked to this step in the database
   follows step 6
10. ATP [in] + arsenic triglutathione [in] + H2O [in] => ADP [in] + arsenic triglutathione [out] + phosphate [in] + H+ [in] (EC 7.6.2.3; RXN-22320)
   enzyme: ATP-dependent vacuolar transporter YCF1, encoded by YCF1 (YDR135C); evidence: experimental, PMID 10220408. Note: Saccharomyces cerevisiae has two independent transport systems for the removal of arsenite from the cytosol. ARR3 is a plasma membrane transporter that confers resistance to arsenite by arsenite extrusion from the cells. YCF1, a member of the ABC transporter superfamily, catalyzes the ATP-driven uptake of As(III) into the vacuole, also producing resistance to arsenite. Vacuolar accumulation requires a reductant such as glutathione, suggesting that the substrate is the glutathione conjugate, arsenic triglutathione. Disruption of either the ARR3 or YCF1 gene results in sensitivity to arsenite and disruption of both genes produces additive hypersensitivity [PMID 10220408].
   follows step 4
11. arsenous acid <=> arsenite + H+ (RXN-22315; spontaneous)
   follows step 3
12. H+ [out] + arsenite [in] => H+ [in] + arsenite [out] (TRANS-RXN0-264; location: plasma membrane (sensu Fungi))
   enzyme: arsenite/antimonite:H+ antiporter, encoded by ARR3 (YPR201W); evidence: experimental, PMID 21447319

Genes (5): PHO87, ARR2, HXT1, YCF1, ARR3
